Automatic matches of the figure's words to Homo sapiens gene names (unchecked): EGF, EGFR, NFKBIA

Caption: Link between NFKBIA and EGFR pathway in Glioblastoma. The relationship between EGFR and NF-kB signaling was performed using IPA Path Designer tool. Solid line indicates direct biological relationship. Dashed line indicates indirect biological relationship. The relationship between molecules were supported by IPA knowledge base. EGF signaling to NF-kB is affected by NFKBIA inhibition.
Paper: Imaging genomic mapping of an invasive MRI phenotype predicts patient outcome and metabolic dysfunction: a TCGA glioma phenotype research group project. Rivka R Colen, et al. BMC Med Genomics. 2014;7:30-30. PMC4057583, F10
Pathway figure: Link between NFKBIA and EGFR pathway in Glioblastoma
